Thioglycolates
Gallus gallus, Comparative Toxicogenomics Database, MeSH D013864

Thioglycolates results in increased expression of mRNA alternative form:
- PENK (PMID 15707874)

Interactions in context:
- [Melatonin co-treated with Thioglycolates] results in increased expression of PENK mRNA alternative form (PMID 15707874)
